# peptidyl-tRNA hydrolase, PTH2 family
KEGG ortholog K04794
Symbol: PTH2, PTRH2
EC: 3.1.1.29

Diseases:
- Infantile-onset multisystem neurologic, endocrine, and pancreatic disease (H02391)

Functional classification:
- KEGG Orthology (KO) > Brite Hierarchies > Protein families: genetic information processing > Translation factors
- Enzymes > 3. Hydrolases > 3.1  Acting on ester bonds > 3.1.1  Carboxylic-ester hydrolases > 3.1.1.29  peptidyl-tRNA hydrolase
- Translation factors > Eukaryotic type > Release factors
- Translation factors > Prokaryotic type > Release factors

Genes in model organisms:
- Homo sapiens (human): PTRH2
- Mus musculus (house mouse): Ptrh2
- Drosophila melanogaster (fruit fly): CG1307
- Caenorhabditis elegans (nematode): C24G6.8
- Saccharomyces cerevisiae (budding yeast): PTH2
- Arabidopsis thaliana (thale cress): AT3G03010, AT4G32900, AT5G16870
- Rattus norvegicus (rat): Ptrh2
- Danio rerio (zebrafish): si:dkey-19e4.5, ptrh2
- Schizosaccharomyces pombe (fission yeast): pth2
- Oryza sativa japonica (Japanese rice): 4337239, 4339347

Cross-references:
- COG: COG1990
- GO: 0004045

References:
- Fromant M et al. Peptidyl-tRNA hydrolase from Sulfolobus solfataricus. Nucleic Acids Res 31:3227-35 (2003) doi:10.1093/nar/gkg428
